Pathway figure: CAR-T Cell Therapy for Breast Cancer: From Basic Research to Clinical Application
Paper: CAR-T Cell Therapy for Breast Cancer: From Basic Research to Clinical Application. Yu-Huan Yang, et al. Int J Biol Sci. 2022;18(6):2609-2626. PMC8990477, F2
Candidate Homo sapiens genes, from OCR of the figure and alias matching: TP53, MTOR, MYC, BCL2
Candidate Mus musculus genes, from OCR of the figure and alias matching: Ce2, Mtor, Cea, ras, Myc, Bc1, Bcl2

Caption: Targets of CAR-T cell therapy in breast cancer and the downstream signaling pathways involved in cell activity regulation. The receptors present on the surface of tumor cells, NK cells, lymphocytes, and blood vessel cells. After ligand binding, they activate the downstream signaling pathways to regulate the cell activities. The downstream signaling pathways mainly fall into three cascades, namely PI3K/AKT, PLCγ/PKC, and JAK/STAT. Each cascade contains different downstream molecules. PI3K/AKT pathway and PLCγ/PKC pathway are involved in cell survival, proliferation, migration, and apoptosis. JAK/STAT pathway regulates cell migration and tumor angiogenesis. Down the signaling pathways, the signal is transduced to the nucleus and generates the corresponding proteins (such as anti-apoptotic protein: Bcl-xl, Bcl-2) and activities (such as angiogenesis, cell proliferation, differentiation, migration).
